Organism: Homo sapiens
Source: miRTarBase
Content: experimentally tested microRNA to target interactions; genes are those of the organism named

Weak evidence from HITS-CLIP, PMID 19536157 (4):
RYBP, SDAD1, SETD7, ZBTB37

Weak evidence from HITS-CLIP, PMID 23313552 (5):
- AQP3 (aquaporin 3 (Gill blood group))
- ITGB8 (integrin subunit beta 8)
- MKI67 (marker of proliferation Ki-67)
- PCGF5 (polycomb group ring finger 5)
- SLC43A3 (solute carrier family 43 member 3)

Weak evidence from HITS-CLIP, PMID 23706177 (1):
- MTHFD1 (methylenetetrahydrofolate dehydrogenase, cyclohydrolase and formyltetrahydrofolate synthetase 1)

Weak evidence from HITS-CLIP, PMID 23824327 (7):
- CLDN16 (claudin 16)
- CTCFL (CCCTC-binding factor like)
- EBNA1BP2 (EBNA1 binding protein 2)
- KDM5A (lysine demethylase 5A)
- LYRM2 (LYR motif containing 2)
- PLEKHG7 (pleckstrin homology and RhoGEF domain containing G7)
- PRKG2 (protein kinase cGMP-dependent 2)

Weak evidence from HITS-CLIP, PMID 24906430 (1):
- SMIM15 (small integral membrane protein 15)

Weak evidence from HITS-CLIP, PMID 27418678 (3):
- AKAP11 (A-kinase anchoring protein 11)
- ZNF395 (zinc finger protein 395)
- MYO18A (myosin XVIIIA)

Weak evidence from PAR-CLIP, PMID 20371350 (31):
BACH1, BBS10, BMI1, CBX3, CCDC80, CLDN12, COMMD3-BMI1, FOXK1, GRPEL2, HSP90AA1, KHSRP, KIAA1586, KIF3A, LEPROT, MAP2K1, MPZL1, MSANTD4, NHS, PLAGL2, PRRC1, RAB8B, RCC2, SLC67A2, TBC1D13, THRAP3,
TNIP2, VDAC2, YAP1, ZBTB43, ZNF724, ZWINT

Weak evidence from PAR-CLIP, PMID 21572407 (51):
ABHD5, FAM135A, ANGPTL3, UBE2H, CRNKL1, PRELID1, SPCS3, PTBP1, FOXN2, KLF7, FAM53C, G3BP1, PTP4A1, SH3BGRL, KPNA1, PARP15, WBP4, KATNAL1, ATP5MC3, DR1, CHEK2, ACSM2B, SLC35D4, GPC4, KLRC3,
LIPA, SYNCRIP, PEX7, ESYT1, XKR9, ENPP5, HOXA13, XIAP, METTL8, H2BC5, HPRT1, MAP2K4, SPC25, SIK1, GPR27, PDE12, UBE2D2, RGPD4, SLC5A3, RPL7L1, SIX4, GIMAP4, MKLN1, PCMTD1, HMGN2,
KLHL28

Weak evidence from PAR-CLIP, PMID 22012620 (16):
ARL13B CCNB1 CSE1L EFNA5 ETNK1 FRY GDE1 HMBOX1 IKZF5 PAFAH1B2 PANX1 RAB32 RBM4B SHISA9 SLC9A4 TMEM41B

Weak evidence from PAR-CLIP, PMID 22100165 (17):
FEM1C GTF2H5 MCC MRPS5 NECTIN3 NEK7 PLET1 PRPS1L1 PTCHD1 SAMD8 SEM1 TM6SF1 VLDLR ZDHHC21 ZNF207 ZNF562 ZNRF2

Weak evidence from PAR-CLIP, PMID 22291592 (1):
ZBTB20

Weak evidence from PAR-CLIP, PMID 23446348 (16):
- MTHFD2 (methylenetetrahydrofolate dehydrogenase (NADP+ dependent) 2, methenyltetrahydrofolate cyclohydrolase)
- ANP32B (acidic nuclear phosphoprotein 32 family member B)
- BRIX1 (biogenesis of ribosomes BRX1)
- TM9SF3 (transmembrane 9 superfamily member 3)
- ZNF154 (zinc finger protein 154)
- ACTN4 (actinin alpha 4)
- LRRC55 (leucine rich repeat containing 55)
- CYP20A1 (cytochrome P450 family 20 subfamily A member 1)
- POLR1B (RNA polymerase I subunit B)
- GRM5 (glutamate metabotropic receptor 5)
- DDIT4 (DNA damage inducible transcript 4)
- NPM3 (nucleophosmin/nucleoplasmin 3)
- YOD1 (YOD1 deubiquitinase)
- RSBN1 (round spermatid basic protein 1)
- ZNF711 (ZFX family zinc finger ZNF711)
- TRA2B (transformer 2 beta homolog)

Weak evidence from PAR-CLIP, PMID 23592263 (20):
KIF2C, MTMR6, SMAD5, IPMK, DDB1, XRCC6, ERH, FAM3C, AGO2, GTPBP2, YWHAE, ANKEF1, PHB2, CEP120, ALG9, MDFIC, KLHL11, IL6ST, PEG10, ZBTB38

Weak evidence from PAR-CLIP, PMID 24398324 (14):
- CAPZA1 (capping actin protein of muscle Z-line subunit alpha 1)
- CDC50B (cell division cycle 50 P4-ATPase accessory subunit B)
- CDK4 (cyclin dependent kinase 4)
- CELSR3 (cadherin EGF LAG seven-pass G-type receptor 3)
- CLIP1 (CAP-Gly domain containing linker protein 1)
- INHBA (inhibin subunit beta A)
- PTBP2 (polypyrimidine tract binding protein 2)
- SMG1 (SMG1 nonsense mediated mRNA decay associated PI3K related kinase)
- SPPL2A (signal peptide peptidase like 2A)
- SPRYD4 (SPRY domain containing 4)
- SVOP (SV2 related protein)
- TRIM37 (tripartite motif containing 37)
- UBE2D1 (ubiquitin conjugating enzyme E2 D1)
- USP53 (ubiquitin specific peptidase 53)

Weak evidence from PAR-CLIP, PMID 26701625 (6):
UHMK1, SDE2, PKD1, PPP1R18, NACC2, PTPN1

Weak evidence from PAR-CLIP, PMID 27292025 (6):
- CD47 (CD47 molecule)
- CDKL2 (cyclin dependent kinase like 2)
- RBMS2 (RNA binding motif single stranded interacting protein 2)
- RDH11 (retinol dehydrogenase 11)
- TPRA1 (transmembrane protein adipocyte associated 1)
- ZMPSTE24 (zinc metallopeptidase STE24)

microRNA: hsa-miR-548au-5p
